# TROPICAL CALCIFIC PANCREATITIS
Organism: Homo sapiens
Source: DisGeNet, disease

Members (2):
1. CTRC, SPINK1